Pathway figure: Syk Activation
Paper: Mast Cell Signaling: the Role of Protein Tyrosine Kinase Syk, its Activation and Screening methods for New Pathway Participants. Reuben P. Siraganian, et al. FEBS Lett. ;584(24):4933-4940. PMC2998559, F2
Automatic matches of the figure's words to Mus musculus gene names (unchecked): Lyn, am, Syk

Caption: Syk Activation. The globular representation of Syk shows the molecule in its autoinhibitory state with the COOH-terminal tail interacting with the inter-SH2 domains thereby contributing to keeping the molecule in a closed conformation. The binding of Syk to the phosphorylated ITAM results in a conformational change that exposes the COOH-terminal region. This leads to the phosphorylation of two tyrosines in the tail, which then keeps the molecule in an open conformation allowing for further phosphorylation of other tyrosine residues mostly by autophosphorylation, although there could be contributions by other tyrosine kinases. Phosphorylation of Tyr-130 in the inter-SH2 domain results in Syk dissociating from the ITAM.
